spg11 (ZFIN:ZDB-GENE-101017-1)
Organism: Danio rerio
Type: Gene Ontology causal activity model

Annotated activities:
- spg11 acts causally upstream of or within thigmotaxis [mutant phenotype: PMID 29949766]
- spg11 acts causally upstream of or within nervous system development [mutant phenotype: PMID 20390432]
- spg11 acts causally upstream of or within axonogenesis [genetic interaction: PMID 22801083]
- spg11 acts causally upstream of or within swimming behavior [mutant phenotype: PMID 29949766]